RHEA:30063: demethylmenaquinone methyltransferase

Enzyme classification: EC 2.1.1.163, demethylmenaquinone methyltransferase
Equation: 2-demethylmenaquinol-8 + S-adenosyl-L-methionine = menaquinol-8 + S-adenosyl-L-homocysteine + H(+)
Left side:
- 2-demethylmenaquinol-8: CHEBI:61873; formula C50H72O2, charge 0; SMILES CC(C)=CCC/C(C)=C/CC/C(C)=C/CC/C(C)=C/CC/C(C)=C/CC/C(C)=C/CC/C(C)=C/CC/C(C)=C/Cc1cc(O)c2ccccc2c1O
- S-adenosyl-L-methionine [S-adenosyl-L-methionine zwitterion]: CHEBI:59789; formula C15H23N6O5S, charge 1; SMILES C[S+](CC[C@H]([NH3+])C(=O)[O-])C[C@H]1O[C@@H](n2cnc3c(N)ncnc32)[C@H](O)[C@@H]1O
Right side:
- menaquinol-8: CHEBI:61684; formula C51H74O2, charge 0; SMILES CC(C)=CCC/C(C)=C/CC/C(C)=C/CC/C(C)=C/CC/C(C)=C/CC/C(C)=C/CC/C(C)=C/CC/C(C)=C/Cc1c(C)c(O)c2ccccc2c1O
- S-adenosyl-L-homocysteine [S-adenosyl-L-homocysteine zwitterion]: CHEBI:57856; formula C14H20N6O5S, charge 0; SMILES Nc1ncnc2c1ncn2[C@@H]1O[C@H](CSCC[C@H]([NH3+])C(=O)[O-])[C@@H](O)[C@H]1O
- H(+) [hydron]: CHEBI:15378; formula H, charge 1; SMILES [H+]
Reaction SMILES (left to right): CC(C)=CCC/C(C)=C/CC/C(C)=C/CC/C(C)=C/CC/C(C)=C/CC/C(C)=C/CC/C(C)=C/CC/C(C)=C/CC1=C(\O)C2=C(C=CC=C2)/C(O)=C\1.C[S+](CC[C@H]([NH3+])C(=O)[O-])C[C@H]1O[C@@H](N2C=NC3=C2N=CN=C3N)[C@H](O)[C@@H]1O>>CC(C)=CCC/C(C)=C/CC/C(C)=C/CC/C(C)=C/CC/C(C)=C/CC/C(C)=C/CC/C(C)=C/CC/C(C)=C/CC1=C(O)C2=CC=CC=C2C(O)=C1C.NC1=NC=NC2=C1N=CN2[C@@H]1O[C@H](CSCC[C@H]([NH3+])C(=O)[O-])[C@@H](O)[C@H]1O.[H+]
Status: approved, chemically balanced.
Gene Ontology function: GO:0043770 demethylmenaquinone methyltransferase activity
Cross-references: EcoCyc ADOMET-DMK-METHYLTRANSFER-RXN; MetaCyc ADOMET-DMK-METHYLTRANSFER-RXN
Specific form of: a 2-demethylmenaquinol + S-adenosyl-L-methionine = a menaquinol + S-adenosyl-L-homocysteine + H(+) (RHEA:42640)
